MEIOSIN (Homo sapiens): relations recorded in Comparative Toxicogenomics Database

MEIOSIN is affected by Aflatoxin B2 alpha [PMID 30157460]; S-(1,2-dichlorovinyl)-L-cysteine [PMID 35811015]; aflatoxin B1 [PMID 30157460]; benzo[e]pyrene [PMID 30157460]; lipopolysaccharide [PMID 35811015]; methapyrilene [PMID 30157460].